Regulated entity: lauroyl-CoA(4-)
Type: small molecule
Organism: Homo sapiens
Identifier: CHEBI:57375

Curated causal relations that act on it:
1. Trifunctional enzyme (complex: HADHA, HADHB) up-regulates the quantity of lauroyl-CoA(4-) (small molecule) by chemical modification.
  Evidence (PMID 29551309; Homo sapiens): The second step in the β-oxidation of fatty acids is the hydration of the trans-double bond to generate a 3-l-hydroxyacyl-coA ester, catalyzed by enoyl-coA hydratase. In the third step, 3-l-hydroxyacyl-coA dehydrogenase catalyzes the oxidation of the 3-l-hydroxyacyl-coA ester to a 3-ketoacyl-coA intermediate while NADH is generated from NAD+. The fourth and final step is the thiolytic cleavage of the chain by a ketothiolase, generating acetyl-coA and a fatty-acyl-coA two carbon atoms shorter. This shortened acyl-coA ester may start again the oxidation cycle. (Fig. 3) In humans, a single enzyme catalyzes the three last steps in the β-oxidation of long-chain fatty acids, the mitochondrial trifunctional protein (MTP) complex
2. 3-oxotetradecanoyl-CoA (small molecule) up-regulates the quantity of lauroyl-CoA(4-) (small molecule) as its precursor.
  Evidence (PMID 29551309; Homo sapiens): The second step in the β-oxidation of fatty acids is the hydration of the trans-double bond to generate a 3-l-hydroxyacyl-coA ester, catalyzed by enoyl-coA hydratase. In the third step, 3-l-hydroxyacyl-coA dehydrogenase catalyzes the oxidation of the 3-l-hydroxyacyl-coA ester to a 3-ketoacyl-coA intermediate while NADH is generated from NAD+. The fourth and final step is the thiolytic cleavage of the chain by a ketothiolase, generating acetyl-coA and a fatty-acyl-coA two carbon atoms shorter. This shortened acyl-coA ester may start again the oxidation cycle. (Fig. 3) In humans, a single enzyme catalyzes the three last steps in the β-oxidation of long-chain fatty acids, the mitochondrial trifunctional protein (MTP) complex
3. ACADL (Long-chain specific acyl-CoA dehydrogenase, mitochondrial) down-regulates the quantity of lauroyl-CoA(4-) (small molecule) by chemical modification.
  Evidence (PMID 18227065; Homo sapiens): Very-long-chain acyl-CoA dehydrogenase (VLCAD) is a member of the family of acyl-CoA dehydrogenases (ACADs). Very-long-chain acyl-CoA dehydrogenase (VLCAD)3 is one of five acyl-CoA dehydrogenases (ACADs) that catalyze the initial, rate-limiting step of mitochondrial fatty acid β-oxidation, with distinct but overlapping fatty acyl chain-length specificities.When myristoyl-CoA was added, the yellow enzyme solution turned colorless, indicating that the enzyme flavin was reduced by the substrate.